URI transport in Acinetobacter baumannii AYE
Subsystem of iCN718, a genome-scale metabolic model of Acinetobacter baumannii AYE. It holds 1 reaction.

- H+ [extracellular space] + Uridine [extracellular space] -> H+ [cytosol] + Uridine [cytosol]. Uridine transport in via proton symport, no gene assigned.